Organism: Yersinia pseudotuberculosis serotype O:1b (strain IP 31758)

Sub-pathway: 4-amino-4-deoxy-alpha-L-arabinose undecaprenyl phosphate from UDP-4-deoxy-4-formamido-beta-L-arabinose and undecaprenyl phosphate
Step 2 of 2: Probable 4-deoxy-4-formamido-L-arabinose-phosphoundecaprenol deformylase ArnD, gene arnD (YpsIP31758_1728), UniProt A7FHH5, EC 3.5.1.n3
  4-deoxy-4-formamido-alpha-L-arabinopyranosyl di-trans,octa-cis-undecaprenyl phosphate + H2O = 4-amino-4-deoxy-alpha-L-arabinopyranosyl di-trans,octa-cis-undecaprenyl phosphate + formate [RHEA:27734]
  Function: Catalyzes the deformylation of 4-deoxy-4-formamido-L-arabinose-phosphoundecaprenol to 4-amino-4-deoxy-L-arabinose-phosphoundecaprenol. The modified arabinose is attached to lipid A and is required for resistance to polymyxin and cationic antimicrobial peptides.
  Evidence for the pathway: by sequence model

Pathway: 4-amino-4-deoxy-alpha-L-arabinose undecaprenyl phosphate biosynthesis (glycolipid biosynthesis) in Yersinia pseudotuberculosis serotype O:1b (strain IP 31758).
